conserved hypothetical protein (PA3494); also called rnfE

Organism: Pseudomonas aeruginosa PAO1
Location: Cytoplasmic Membrane
General function: electron transport chain